Pathway: lipid IV(A) biosynthesis
Organism: Bartonella quintana (strain Toulouse) (Rochalimaea quintana)

Class: Glycolipid biosynthesis

Sub-pathway: lipid IV(A) from (3R)-3-hydroxytetradecanoyl-[acyl-carrier-protein] and UDP-N-acetyl-alpha-D-glucosamine
Step 1 of 6: Acyl-[acyl-carrier-protein]--UDP-N-acetylglucosamine O-acyltransferase, gene lpxA (BQ06920), UniProt Q6G1J6, EC 2.3.1.129
  a (3R)-hydroxyacyl-[ACP] + UDP-N-acetyl-alpha-D-glucosamine = a UDP-3-O-[(3R)-3-hydroxyacyl]-N-acetyl-alpha-D-glucosamine + holo-[ACP] [RHEA:67812]
  Location: Cytoplasm
  Evidence for the pathway: by sequence model
Step 6 of 6: Tetraacyldisaccharide 4'-kinase, gene lpxK (BQ02550), UniProt Q6G0J6, EC 2.7.1.130
  a lipid A disaccharide + ATP = a lipid IVA + ADP + H(+) [RHEA:67840]
  Evidence for the pathway: by sequence model
